Gene set: WALLEY_5MIN_WOUNDING_UP
Species: Arabidopsis thaliana
Database: PlantGSEA
Description: Up-regulated Genes by 5 min wounding (Table S1 PubmedID:17953483)

Plants are continuously exposed to a myriad of abiotic and biotic stresses. However, the molecular mechanisms by which these stress signals are perceived and transduced are poorly understood. To begin to identify primary stress signal transduction components, we have focused on genes that respond rapidly (within 5 min) to stress signals. Because it has been hypothesized that detection of physical stress is a mechanism common to mounting a response against a broad range of environmental stresses, we have utilized mechanical wounding as the stress stimulus and performed whole genome microarray analysis of Arabidopsis thaliana leaf tissue. This led to the identification of a number of rapid wound responsive (RWR) genes. Comparison of RWR genes with published abiotic and biotic stress microarray Datasets demonstrates a large overlap across a wide range of environmental stresses. Interestingly, RWR genes also exhibit a striking level and pattern of circadian regulation, with induced and repressed genes displaying antiphasic rhythms. Using bioinformatic analysis, we identified a novel motif overrepresented in the promoters of RWR genes, herein designated as the Rapid Stress Response Element (RSRE). We demonstrate in transgenic plants that multimerized RSREs are sufficient to confer a rapid response to both biotic and abiotic stresses in vivo, thereby establishing the functional involvement of this motif in primary transcriptional stress responses. Collectively, our Data provide evidence for a novel cis-element that is distributed across the promoters of an array of diverse stressresponsive genes, poised to respond immediately and coordinately to stress signals. This structure suggests that plants may have a transcriptional network resembling the general stress signaling pathway in yeast and that the RSRE element may provide the key to this coordinate regulation.
Authors: Liming Lai and Xijin Ge
Collection: Literature

Genes (160):
ACS6, ADS1, ADS2, AGP7, AO1, AT1G01240, AT1G11210, AT1G15010, AT1G19020, AT1G19310, AT1G19380, AT1G22250, AT1G23710, AT1G26660, AT1G29670, AT1G32920, AT1G33760, AT1G33970, AT1G35210, AT1G52200, AT1G53350, AT1G56300, AT1G58420, AT1G66090, AT1G70420,
AT1G72910, AT1G72920, AT1G72940, AT1G74280, AT1G74440, AT1G74450, AT1G76600, AT2G15960, AT2G27080, AT2G27830, AT2G28400, AT2G30020, AT2G30990, AT2G33830, AT2G39920, AT2G42040, AT3G01310, AT3G04640, AT3G09870, AT3G10930, AT3G15630, AT3G23170, AT3G23910, AT3G26020, AT3G27140,
AT3G27210, AT3G47160, AT3G50800, AT3G53990, AT3G54190, AT3G56880, AT3G57450, AT3G62550, AT4G01130, AT4G14270, AT4G16146, AT4G26670, AT4G27280, AT4G29780, AT4G30650, AT4G30660, AT4G37920, AT5G10695, AT5G12940, AT5G17350, AT5G21960, AT5G22920, AT5G25210, AT5G28630, AT5G35735,
AT5G40270, AT5G42050, AT5G46680, AT5G51190, AT5G62350, AT5G62360, AT5G63130, ATL2, BAP1, BBD1, BCB, BPS3, BT4, CAB2, CAB3, CAF1a, CAF1b, CBF1, CBF2, CCL, CDS1, CML38, COR15B, CPK32, CYP707A3,
DDF1, DIC2, DREB1A, ERD15, ERF-1, ERF104, ERF11, ERF13, ERF2, ERF4, ERF5, GSH2, HSPRO2, IGMT4, JAZ1, KCS8, LHB1B2, LHCB6, MEE14, MKK9, MPK3, NAC019, NHL3, NUDT21, NUDT4,
NUDT8, OEP16-1, ORA47, PBP1, PHS1, PHS2, PORB, PP2-A13, PSAK, PSBR, RABA1c, RAV2, RbcX1, RDUF1, RHL41, SCPL9, SEN1, SIB1, SNRK2.2, SNRK2.3, STZ, SYD, SYP122, TBL23, TCH3,
TCP24, TEM1, TGA3, UCP5, WCRKC1, WLIM2a, WRKY40, ZAT6, ZF2, ZF3
